Organism: Homo sapiens

Regulation collected from pathway and interaction resources:
- ACVR1B (Activin receptor type-1B) acts on [this gene product] [BioGRID, HINT, HPRD, PhosphoPoint; PMID 11909953, 28126904]
- ACVR1C (Activin receptor type-1C) acts on [this gene product] [HPRD, PhosphoPoint; PMID 11485994]
- GDF3 (Growth/differentiation factor 3) acts on [this gene product] [connectomeDB2020; PMID 28126904]
- NODAL (Nodal homolog) acts on [this gene product] [connectomeDB2020; PMID 28126904]
- POU5F1 (POU domain, class 5, transcription factor 1) induces transcription of [this gene product] [ExTRI, GEREDB, HOCOMOCO, NTNU.Curated, SIGNOR, TRRUST, DoRothEA confidence A; PMID 16846370, 17068183, 20549704, 21083502]
- NANOG (Homeobox protein NANOG) induces transcription of [this gene product] [ExTRI, GEREDB, NTNU.Curated; PMID 16846370, 20549704]
- CTNNB1 (Catenin beta-1) induces transcription of [this gene product] [TFactS; PMID 17291450]
- NR6A1 (Nuclear receptor subfamily 6 group A member 1) represses transcription of [this gene product] [ExTRI, NTNU.Curated; PMID 16954206]
- POU5F1+SOX17 complex induces transcription of [this gene product] [SIGNOR; PMID 31583686]
- POU5F1+SOX2 complex induces transcription of [this gene product] [SIGNOR; PMID 31583686]
- SOX2 (Transcription factor SOX-2) induces transcription of [this gene product] [ExTRI, NTNU.Curated; PMID 16846370]
- Binding partners, no direction known: ANG [HPRD, SPIKE; PMID 16169070]; BAG6 [HPRD, SPIKE; PMID 16169070, 16713569]; COPS6 [HPRD, SPIKE; PMID 16169070]; GDF9 [HPRD, SPIKE; PMID 16169070]; LRIF1 [HPRD, SPIKE; PMID 16169070]

Intercellular roles and location: cell surface, cell surface ligand, extracellular, intracellular, plasma membrane, receptor, secreted, transmembrane, transmembrane predicted
SignaLink pathways: WNT

Target: CRIPTO
Identifier: P13385
Protein name: Protein Cripto